dAMP + H2O = 2-deoxy-D-ribose 5-phosphate + adenine
Rhea reaction RHEA:57824

Left side:
- dAMP [2'-deoxyadenosine 5'-monophosphate(2−)]: CHEBI:58245; formula C10H12N5O6P, charge -2; SMILES Nc1ncnc2c1ncn2[C@H]1C[C@H](O)[C@@H](COP(=O)([O-])[O-])O1
- H2O [water]: CHEBI:15377; formula H2O, charge 0; SMILES O
Right side:
- 2-deoxy-D-ribose 5-phosphate [2-deoxy-D-ribofuranose 5-phosphate(2−)]: CHEBI:62877; formula C5H9O7P, charge -2; SMILES O=P([O-])([O-])OC[C@H]1OC(O)C[C@@H]1O
- adenine: CHEBI:16708; formula C5H5N5, charge 0; SMILES Nc1ncnc2[nH]cnc12
Reaction SMILES (left to right): NC1=NC=NC2=C1N=CN2[C@H]1C[C@H](O)[C@@H](COP(=O)([O-])[O-])O1.[H]O[H]>>O=P([O-])([O-])OC[C@H]1OC(O)C[C@@H]1O.NC1=C2N=CNC2=NC=N1
Status: approved, chemically balanced.
Specific form of: a purine 2'-deoxyribonucleoside 5'-phosphate + H2O = a purine nucleobase + 2-deoxy-D-ribose 5-phosphate (RHEA:51132)

Literature: PMID:17234634
